ipsdienol dehydrogenase
Rhea reaction RHEA:45116

Enzyme classification: EC 1.1.1.386, ipsdienol dehydrogenase
Equation: (4R)-ipsdienol + NADP(+) = ipsdienone + NADPH + H(+)
Left side:
- (4R)-ipsdienol: CHEBI:84970; formula C10H16O, charge 0; SMILES C=CC(=C)C[C@@H](O)C=C(C)C
- NADP(+) [NADP(3−)]: CHEBI:58349; formula C21H25N7O17P3, charge -3; SMILES NC(=O)c1ccc[n+]([C@@H]2O[C@H](COP(=O)([O-])OP(=O)([O-])OC[C@H]3O[C@@H](n4cnc5c(N)ncnc54)[C@H](OP(=O)([O-])[O-])[C@@H]3O)[C@@H](O)[C@H]2O)c1
Right side:
- ipsdienone: CHEBI:84966; formula C10H14O, charge 0; SMILES C=CC(=C)CC(=O)C=C(C)C
- NADPH [NADPH(4−)]: CHEBI:57783; formula C21H26N7O17P3, charge -4; SMILES NC(=O)C1=CN([C@@H]2O[C@H](COP(=O)([O-])OP(=O)([O-])OC[C@H]3O[C@@H](n4cnc5c(N)ncnc54)[C@H](OP(=O)([O-])[O-])[C@@H]3O)[C@@H](O)[C@H]2O)C=CC1
- H(+) [hydron]: CHEBI:15378; formula H, charge 1; SMILES [H+]
Reaction SMILES (left to right): C=CC(=C)C[C@@H](O)C=C(C)C.NC(=O)C1=CC=C[N+]([C@@H]2O[C@H](COP(=O)([O-])OP(=O)([O-])OC[C@H]3O[C@@H](N4C=NC5=C4N=CN=C5N)[C@H](OP(=O)([O-])[O-])[C@@H]3O)[C@@H](O)[C@H]2O)=C1>>C=CC(=C)CC(=O)C=C(C)C.NC(=O)C1=CN([C@@H]2O[C@H](COP(=O)([O-])OP(=O)([O-])OC[C@H]3O[C@@H](N4C=NC5=C4N=CN=C5N)[C@H](OP(=O)([O-])[O-])[C@@H]3O)[C@@H](O)[C@H]2O)C=CC1.[H+]
Status: approved, chemically balanced.
Gene Ontology function: GO:0004090 carbonyl reductase (NADPH) activity
Cross-references: MetaCyc RXN-15051; KEGG R10919
Specific form of: a secondary alcohol + NADP(+) = a ketone + NADPH + H(+) (RHEA:19257)

Enzymes curated in Swiss-Prot (1 proteins, 1 organisms):
- Ips pini (Pine engraver beetle): IDOLDH, Ipsdienol dehydrogenase (G5DGA8; experimental; PMID:22101251)

Literature: PMID:22101251
